Organism: Pseudomonas aeruginosa PAO1
Location: Cytoplasmic
General function: cellular protein metabolic process, response to stimulus, regulation of transcription, DNA-templated, SOS response, proteolysis
Specific function: serine-type endopeptidase activity, DNA binding

Protein: repressor protein LexA (lexA, PA3007)